Curated chemical-gene interactions, Comparative Toxicogenomics Database
Organism: Bos taurus

The compound results in increased expression of mRNA:
- ACAD10, ACLY, ACMSD, ACP6, ACSS1, ACSS2, ACYP2, ADAM1, ADAMTS5, AFTPH, AGFG2, AIDA, AK4, AK7, AKAP8, AKAP8L, AKAP9, AKR1C4, ALDH5A1, ANKHD1, ANKRD10, ANKRD33B, ANO2, APLF, APOBR, ARHGEF28, ARHGEF5, ARID2, ARMC12, ARSK, ASAH1, ATL2, ATXN2, ATXN3, BAZ2B, BCAS3, BCNT2, BLNK, BLTP3B, BMPR2, BNIP3, BOLA-DMA, BRD8, BROX, BXDC5, C23H6ORF89, CA5B, CASP3, CASTOR2, CCDC28A, CCDC47, CCL16, CCNQ, CCPG1, CD300LG, CD47, CDADC1, CDK7, CDK8, CEP104, CEP350, CEP95, CERT1, CFAP36, CFHR3, CGN, CHD1L, CHUK, CLHC1, CLPX, CNOT11, CNTRL, COBLL1, COL5A3, COQ6, COX18, CPOX, CPPED1, CREBRF, CSNK1B, CUL2, CUL3, CYB5A, CYB5D2, CYFIP1, CYP1A1, CYP39A1, CYP51, DCAF17, DDO, DDX17, DHCR7, DHTKD1, DIS3, DMAC2L, DPP6, DTNB, DUS4L, E2F6, EBP, EBPL, ECHDC3, ECI2, EDRF1, EFNA1, EID3, EIF5, ELAC2, ELF1, EMC7, ENTPD5, EPAS1, EPC1, EPCAM, ERAS, ERBB3, ERBIN, ERCC5, ERCC6L2, ERMARD, ERO1A, ESR2, EVA1C, EXOC6, EXOSC9, EZH1, F5, FAM107B, FAM221A, FANCC, FANCM, FAS, FBXL4, FDPS, FEM1B, FIP1L1, FKBP15, FMO1, FOSL2, FOXO4, FOXP1, FRG1, FRK, FXR1, G6PD, GAB1, GABARAPL1, GFRA2, GGNBP2, GGTA1 (PMID 23012394)
- GKAP1, GMCL1, GNG10, GOLGA5, GPBP1, GPD2, GPN3, GPSM2, GPT2, GRAMD1C, GRB7, GRM7, GSTA1, GTF2H2, H2BC12, HACL1, HEATR5A, HECW1, HEG1, HERC5, HES6, HEXD, HIBCH, HIVEP2, HMGCR, HMGCS1, HNF1B, HOXB2, HSPBAP1, IDI1, IFIH1, IL1R1, IL33, IL6R, INPP5K, INSIG1, INTS13, INTS8, ITPR2, KIF21A, KLHDC10, KLHDC4, KMT2C, KPNA3, LGR4, LIG1, LRCH1, LRP2BP, LRP5, LRRFIP1, LSS, MACROD1, MAN2A2, MAP2, MAP3K3, MAP4K2, MAPK8, MAPK8IP2, MAPKAPK5, MBIP, MCOLN2, MCUR1, MDM2, MECOM, MED13L, MEDAG, MET, MIA2, MIB2, MIER3, MINDY3, MITD1, MLH3, MLLT3, MRPL19, MSMO1, MT1E, MTA3, MTDH, MTERF1, MTHFD1L, MTHFD2L, MTPAP, MTRF1L, MTUS1, MUC1, MVD, MXI1, MYOZ1, N4BP2L1, NAA15, NAA25, NAGPA, NAMPT, NAP1L5, NAPRT, NCOA1, NEIL2, NEU1, NFU1, NHLRC2, NIPBL, NMI, NOSTRIN, NPAT, NRF1, NSUN7, NUB1, NUDT18, NUDT9, NUP98, OCLN, OFD1, OGA, OGFRL1, PARD3, PARN, PCMTD2, PDZK1IP1, PEX5, PGCP, PHF1, PHF3, PHLDB2, PIK3CA, PITPNB, PLA2G7, PLEKHA5, PLXNB2, POC5, POLA2, POLG2, POMC, PPM1K, PPM1M, PPP1R2, PRPF18, PRPF39, PRR15, PRRC2C, PRXL2C, PSD4, PTK2B, PWWP2A, RAB11FIP2, RAB24, RAB9B, RAD17, RALGAPA1, RASA4 (PMID 23012394)
- RASGEF1B, RCAN3, REPS2, RFC5, RIMKLB, RIOK3, RLIM, RMDN3, RMND5B, RNF130, RNF144B, RNF149, RNF168, RNF187, RNF19A, RNF43, RNMT, RORC, RPA2, RPRD1A, RPUSD3, RRAGB, RRAGD, RTTN, SATB1, SC5D, SCAF11, SCYL2, SDR16C5, SEC61A2, SECTM1, SESN1, SESTD1, SETX, SIAE, SIGIRR, SINHCAF, SLC16A11, SLC1A1, SLC25A10, SLC25A16, SLC25A40, SLC27A2, SLC38A7, SLC39A10, SLC39A2, SLF1, SMURF2, SNRNP48, SORBS2, SORL1, SPICE1, SPRTN, SPRYD7, SQLE, SREBF1, SSX2IP, ST6GALNAC2, STAM2, STK36, STRBP, SYNE1, SYTL2, TADA2A, TAX1BP1, TBRG1, TCAIM, TDRD3, TDRD7, TENT2, TFB1M, TGOLN2, TGS1, THOC2, TIMP4, TJP2, TM7SF2, TMEM106C, TMEM163, TMEM187, TMEM19, TMEM41B, TOX2, TPCN1, TRAPPC13, TRAPPC2L, TRIM21, TSC22D1, TTC3, TUBD1, TUBGCP5, TWF2, UBAP2L, UBE2B, UGT1A1, UIMC1, ULK2, UPF2, USP11, USP16, USP20, USP32, USP53, UTP15, UTP18, UTP23, VPS33A, VPS50, VWA8, WAC, WDR19, WDR5B, WHAMM, WNT11, WWC1, WWP1, XPO4, YPEL3, ZBED1, ZC3H13, ZCCHC7, ZFP106, ZMYM5, ZMYM6, ZMYND8, ZNF12, ZNF142, ZNF235, ZNF24, ZNF331, ZNF34, ZNF350, ZNF527, ZNF624, ZNF821, ZNF839, ZRANB1, ZSWIM7 (PMID 23012394)
- ABHD1, ABHD17C, ABHD3, ACSL3, ADIPOR2, AGT, AKR1B1, ALPL, ANAPC13, ANKIB1, ANPEP, ANXA3, AP3M1, AP3S2, AP4S1, ARHGAP17, ARL4D, ARRDC4, ASCL2, ASRGL1, ATP13A4, B4GALT4, BCAM, BCAT1, BFAR, BIRC3, BOLA2B, BSP3, C17H22ORF39, C21H15ORF39, C4A, C5AR2, CA13, CCAR1, CCN2, CDCA7, CDKN1A, CITED2, CLN3, CLSTN1, CMBL, CNOT1, COG2, COMTD1, COQ10A, COX7A1, CXCL16, CYB5B, DCAKD, DCP1A, DDHD2, DENND3, DIPK1C, DKK1, DLGAP4, EDN3, EEF1E1, EGR1, ENO4, ENOPH1, ENPP3, ENPP5, ERRFI1, FAM167A, FAM174B, FAM20C, FAM3A, FGF2, FLCN, FNDC3B, FUCA1, GATA2, GDAP1, GLUD1, GMNN, GNS, GON4L, GPANK1, GRN, H2BC21, H3F3B, HAGH, HELZ, HINT2, HOXB8, HSD17B4, IDH1, IGFBP1, IP6K2, IRF6, KDF1, KHNYN, LANCL1, LDAF1, LIMK2, LRP10, LRRN2, LY6E, LY6G6C, LY6G6E, MAP1LC3A, MAP1LC3B, MCMBP, MEP1B, MERTK, METAP1, MICAL2, MOB3B, MRPL32, MSL3, MTCL1, MTURN, NBEAL1, NCOA7, NGRN, NIBAN1, NID2, NUPR1, NUPR2, ODC1, OXA1L, PCCA, PEG3, PFKFB2, PHGDH, PKN1, PLLP, PNN, POLR2A, PPARGC1A, PRODH, PRSS23, PSPH, PTGER4, RBMX2, RBP4, RDH10, RHEB, RIDA, RNF113A, RNF185, RRM1, RTP3, RYR2, S100A10, S100A2, SAMM50, SEPTIN11, SEPTIN5, SERPINA14 (PMID 23018184)
- SERPING1, SGF29, SLC16A13, SLC20A2, SLC25A33, SLC27A6, SLC29A1, SLC2A1, SLC44A2, SLC50A1, SLC5A6, SLC66A3, SLC7A7, SLC8B1, SMCO4, SMTNL2, SNTB2, SNX5, SOD2, SRPK2, SRSF4, SRXN1, SYVN1, TCIM, TIMM17B, TM2D2, TMEM144, TMEM171, TMEM220, TMEM223, TMEM64, TOR1B, TOX, TSHZ1, TSKU, TSPYL2, TST, UNKL, VNN2, WASL, WIPF3, WSB2, XDH, ZNF792 (PMID 23018184)
- ADRB2, ALAS2, APOA1, CA4, CAV1, CCL26, CCN1, CHN2, COTL1, CRIPTO, CRTC1, CUTC, CYP3A4, DNAJB2, DPEP1, EIF3F, ELOVL4, F3, FAAP24, FADS2, FH, FLVCR2, GPD1L, GPRC5C, HEBP2, IL1A, JUN, MID1IP1, MOCOS, MSRB3, PAG2, PDZK1, PLEKHO2, PON1, PPP1R10, PTN, RNASE1, SFN, SHISA2, SIRPA, SLC10A1, SLC13A4, SLC25A24, SSLP1, SVOP, TAT, TNP1, TRD@, ZIC3 (PMID 20631399)
- CRYGS, CXCL10, DGAT2, FABP3, HPSE, IBSP, ISG15, KRT19, MSTN, RAB3B (PMID 19553605)
- CYP11A1, HSD3B1, STAR (PMID 16303614)
- FST, HPGD, PENK (PMID 20876846)
- APLNR (PMID 19223129)
- BOLA (PMID 21752473)
- BOLA-NC1 (PMID 20427761)
- HIF1A (PMID 17275223)
- IGFBP2 (PMID 22085906)
- IL12B (PMID 23034158)

The compound results in decreased expression of mRNA:
- ABI3BP, ABTB2, ACTC1, ACTN2, ADAM12, ADAMTS4, ADAMTS6, ADAMTSL4, ALDH3B1, ANGPT4, ANO10, ANXA6, ARHGAP45, ARMCX6, ARMH4, ARSB, ASPM, ATP1B3, AURKA, AURKB, AXIN2, BCHE, BDH2, BEX5, BIRC5, BOLA-NC1, BORCS7, BPNT2, BUB1, BUB1B, C1QA, C1QTNF6, C4BPA, C5, CA11, CA13, CACNA1G, CBX6, CCDC3, CCDC80, CCL28, CCNB2, CCNE1, CCNF, CD276, CD44, CD68, CD8A, CD8B, CDC20, CDCA2, CDCA3, CDCA5, CDCA8, CDH17, CENP-A, CENPF, CENPN, CHEK1, CHRDL1, CIAPIN1, CILP, CKAP2, CKAP4, CKS2, CLEC3B, CLEC4M, CNN2, COL12A1, COL16A1, COL1A1, COL26A1, COL27A1, COL2A1, COL4A4, COL6A3, COL7A1, COPZ2, CPXM1, CRABP2, CRTAP, CST3, CTPS1, CTSK, DCPS, DKKL1, DNAJC15, DUT, ECT2, EDN1, EFEMP2, EFNA5, EHD1, EMILIN1, ENTPD1, ESRRA, EZH2, F13A1, F2RL2, FCER1G, FCGRT, FHIP1A, FITM2, FKBP10, FKBP7, FMOD, FST, GALT, GHDC, GJA1, GLT8D2, GMIP, GNA12, GNAO1, GNG2, GPC4, GPR27, GPSM1, GPX7, GSTO1, GYG1, HEBP1, HEPH, HSD17B6, HSPB6, HSPG2, IFT27, IGFBP4, IGFBP6, ISOC1, ITGA7, ITPRIP, JPT1, KIF20A, KIF22, KIF23, KIFC1, KIT, KPNA2, KRT7, LAMA4, LAPTM5, LBH, LBHD1, LCP1, LHPP, LIX1L, LMNB1, LOXL1, LRG1 (PMID 23012394)
- LRRC17, LTF, LXN, MACROH2A2, MAOB, MAP1A, MCM2, MCM4, MCM6, MED27, MEIS3, MFAP2, MFAP4, MFAP5, MMP19, MMP2, MPEG1, MRC2, MRPL16, MRPS28, MXRA5, MYLK, NMB, NOL3, NOTCH2, NQO1, NREP, NRM, NUSAP1, OAF, OOEP, P3H4, P4HA2, PAFAH2, PAQR8, PCK2, PCNA, PCTP, PDK3, PDLIM1, PDLIM2, PGM1, PHETA2, PHF20, PHLDA1, PI15, PKIG, PLAC9, PLBD1, PLTP, PPIC, PPIF, PPP1R3B, PPT1, PROCR, PRPS1, PSMB9, PSRC1, PTER, PTGFRN, PTI, PTN, PTPN5, PTRHD1, PTTG1, PYCARD, PYCR1, QSOX1, RAC2, RAD51AP1, RAP1GDS1, RARRES1, RBP1, RCN3, RELL1, RFX5, RHNO1, RHOBTB1, RHOC, RIPOR3, RNASE6, RNF145, ROBO1, ROM1, ROR2, RPRM, RRM2, S100A14, S1PR2, SCG5, SDC2, SDC3, SELL, SERF1A, SERPINF1, SFRP1, SHCBP1, SIGLEC10, SIRPA, SKA2, SLBP, SLC1A5, SLC25A20, SLC39A14, SLC4A8, SLC6A2, SLC9A5, SNAI2, SOCS2, SPAG5, SPATA20, SPHK2, SPI1, SPP1, ST6GALNAC6, STMN1, SULF2, TAP1, TCF19, TGFB3, TGFBI, TIMELESS, TMEM106A, TMEM263, TMEM35B, TMEM45A, TNIK, TNPO2, TOMM40, TOP2A, TOX, TP53, TPX2, TRAF5, TRIB2, TROAP, TSPAN11, TTYH2, TUBB, TYROBP, UBE2C, UHRF1, UPK1B, VSIG4, WARS1, WASF1, WFDC1, WNK4, YWHAG, ZBTB7C (PMID 23012394)
- ZCCHC3, ZNF385A (PMID 23012394)
- ABHD14B, ACTA2, ACTG2, ADA, ADD3, ADM, AKR1B1, ALDH3A2, ANKIB1, ANKRD13A, ANLN, ANPEP, ANXA1, ANXA5, AP1S1, APRT, ARAF, AREL1, ARFGAP1, ARHGEF39, ARMC8, ASH1L, ASPN, ASRGL1, ATP5MK, B4GALNT2, BNIP3, BOLA, BOLA2B, BPNT1, BSG, BSPRY, C16H1ORF21, C18H16ORF74, C1QBP, CA8, CABYR, CALM3, CALML4, CAMTA1, CAPN2, CAPSL, CBS, CCDC153, CCN3, CCT6A, CD320, CDC123, CDC6, CDCA7, CDK1, CDK20, CDK2AP1, CELSR2, CENPA, CETN4, CFAP119, CFAP126, CFAP90, CHP, CHSY1, CIBAR1, CISD1, CLDN10, CLDN7, CMBL, CMC2, COL13A1, COL4A5, COQ10A, COX7A1, CRABP1, CREB3L4, CRY1, CTSA, CUEDC2, CYB5B, DAB2, DCAF11, DCAKD, DCDC2B, DDT, DENND2A, DGKA, DHDH, DMGDH, DMPK, DNAH11, DNAJA4, DNAJC10, DTNA, DYNC1I1, DYNLRB2, DYNLT1, EBNA1BP2, EDF1, EEF1A1, EFHC1, EFS, EIF4EBP1, ELOVL2, EMC3, ENO1, ENPP1, ENPP2, ENPP3, ENPP5, EPHX1, EPHX2, ETFB, FAM107A, FAM162A, FAM184A, FAM43A, FAM81A, FN1, FNBP1, GAPDH, GCA, GDE1, GDPD1, GGA2, GJB5, GLB1, GNMT, GPI, GPX4, GRIA3, GRIK1, GSTP1, GSTT1, GSTT3, GSTZ1, H3F3A, HEBP2, HINT2, HMGA1, HOATZ, HOMER2, HSPB8, HSPH1, IFI35, IHH, ILF2, IQCA1, IVD, JUN, JUP, KDF1, KRT18 (PMID 23018184)
- KRT8, LCOR, LDHA, LDHB, LHFPL2, LPL, LY6E, MANSC1, MAP1LC3B, MDK, MGST1, MICAL2, MIF, MKNK1, MKRN1, MOB3C, MPC1, MSRA, MSX1, MTCH2, MVB12A, MYB, MYCBP, MYH11, MYH14, MYOC, MYOF, NADK, NDRG3, NDUFA11, NDUFS3, NFATC3, NID2, NKIRAS1, NNAT, NSDHL, NTRK2, NUCB2, NUDCD3, NUDT14, NUDT5, OGDH, OGN, P2RY14, PAFAH1B3, PARVA, PAXBP1, PBP, PCCA, PCOLCE, PDE6D, PDLIM4, PDZK1, PDZK1IP1, PEX1, PGR, PIK3R4, PKM, PLA2G10, PLEKHA2, PLIN2, PLK2, PLLP, POLR1D, POLR2E, PPA1, PRDX2, PRDX5, PRMT5, PRSS35, PRXL2B, PSAT1, PTPRG, PYGB, RAB8B, RAD18, RARA, RGS22, RHOB, RHPN2, RIDA, RNF183, RNF185, ROGDI, ROPN1L, RPS6KA1, RRBP1, RRM1, RSPH9, RTP3, RWDD4A, S100A10, SCAND1, SCD5, SCUBE2, SDC1, SEC14L1, SEL1L3, SEPTIN4, SERPINH1, SHISA2, SLC35A1, SLC44A4, SLC50A1, SMCO4, SMDT1, SMPD3, SMTNL2, SOSTDC1, SPA17, SPC24, SPDEF, SRI, STEAP1, STK33, STXBP2, SULT1A1, TASP1, TENT5B, TES, TFF3, TGM1, THBS1, TM9SF2, TMED6, TMEM120A, TNC, TOMM34, TOR1B, TPPP3, TRPM3, TSPAN1, TUBA1A, TUBA4A, TUBB2A, TXNDC17, TXNRD1, UCK2, UCP2, UST, VIM, WDR54, XAF1, XPNPEP1, ZDHHC4, ZNF792 (PMID 23018184)
- ABCG2, CCDC125, CCDC90B, CXCL16, DIS3, DNAJC19, DST, DUOXA2, GAA, GKN2, GLDC, IFI16, IKZF5, KCTD21, LRRN2, MPP3, MST1, NMI, PAPOLB, PCDHGA2, PHGDH, PNMA1, PPM1K, RBM24, RBM5, RIOK3, RLF, RMND1, RPRD1A, SETD9, SLC1A4, SLC6A1, SMAD3, SMCHD1, ST3GAL2, SUGP2, THBD, TM4SF1, TMEM68, TRIB3, TRRAP, TSC1, TTC14, TTC3, ZC2HC1A, ZKSCAN8, ZNF470 (PMID 20631399)
- BSP3, CEACAM1, CORO2A, DGAT2, DRAM1, FABP3, GAT, MRPS36, MSTN, PRC1, SERPINA5, SULT2B1 (PMID 19553605)

The compound affects the expression of mRNA:
- ABCB8, ANLN, CD151, CDK1, LGALS3, MRM2, PSMG2, YWHAG (PMID 23012394)
- GHR (PMID 21323755)
- PTX3 (PMID 23034158)

The compound results in increased expression of protein:
- CYP11A1, HSD3B1, STAR (PMID 16303614)

The compound results in decreased expression of protein:
- GH1 (PMID 21323755)

The compound affects the localization of protein:
- IGF2 (PMID 22085906)

The compound results in decreased expression of mRNA alternative form:
- VEGFA (PMID 17275223)

The compound results in increased expression of mRNA alternative form:
- VEGFA (PMID 17275223)

Interactions in context:
- [AGT protein co-treated with LHB protein] results in increased abundance of the compound (PMID 23464501)
- [Estradiol co-treated with the compound] results in increased expression of BAX mRNA (PMID 20876846)
- BMP4 protein results in decreased abundance of the compound (PMID 21072679)
- [CXCL8 protein co-treated with LHB protein] results in increased abundance of the compound (PMID 22129622)
- CXCL8 protein results in increased abundance of the compound (PMID 22129622)
- FSHB protein inhibits the reaction [[[NR0B1 protein binds to CYP17A1 promoter] which results in increased expression of CYP17A1 mRNA] which results in increased abundance of the compound] (PMID 22155568, 22155568)
- FSHB protein promotes the reaction [[[GATA6 protein binds to CYP17A1 promoter] which results in increased expression of CYP17A1 mRNA] which results in increased abundance of the compound] (PMID 22155568, 22155568)
- FSHB protein promotes the reaction [[[NR5A1 protein binds to CYP17A1 promoter] which results in increased expression of CYP17A1 mRNA] which results in increased abundance of the compound] (PMID 22155568, 22155568)
- [LHB protein results in increased expression of CYP17A1 mRNA] which results in increased abundance of the compound (PMID 22155568)
- Arachidonic Acid promotes the reaction [EDN1 protein inhibits the reaction [LHB protein results in increased chemical synthesis of the compound]] (PMID 18809207)
- EDN1 protein inhibits the reaction [LHB protein results in increased abundance of the compound] (PMID 15537863)
- EDN1 protein inhibits the reaction [LHB protein results in increased chemical synthesis of and results in increased secretion of the compound] (PMID 18809207)
- EDN1 protein results in decreased abundance of the compound (PMID 15537863, 16388928)
- FGF2 protein results in increased abundance of the compound (PMID 18213648)
- FGF9 protein inhibits the reaction [Bucladesine results in increased abundance of the compound] (PMID 22872763)
- FGF9 protein inhibits the reaction [IGF1 protein promotes the reaction [Bucladesine results in increased abundance of the compound]] (PMID 22872763)
- FGF9 protein inhibits the reaction [IGF1 protein results in increased abundance of the compound] (PMID 22872763)
- FGF9 protein inhibits the reaction [[LHB protein co-treated with IGF1 protein] results in increased abundance of the compound] (PMID 22872763)
- FGF9 protein inhibits the reaction [LHB protein results in increased abundance of the compound] (PMID 22872763)
- FGF9 protein results in decreased abundance of the compound (PMID 22872763)
- 2,4,5,2',4',5'-hexachlorobiphenyl inhibits the reaction [FSHB protein results in increased secretion of the compound] (PMID 16967098)
- 3,4,3',4'-tetrachlorobiphenyl inhibits the reaction [FSHB protein results in increased secretion of the compound] (PMID 16967098)
- 3,4,5,3',4'-pentachlorobiphenyl inhibits the reaction [FSHB protein results in increased secretion of the compound] (PMID 16967098)
- FSHB affects the abundance of the compound (PMID 22281079)
- FSHB protein inhibits the reaction [[[NR0B1 protein binds to STAR promoter] which results in increased expression of STAR mRNA] which results in increased abundance of the compound] (PMID 22155568)
- FSHB protein promotes the reaction [[[GATA6 protein binds to STAR promoter] which results in increased expression of STAR mRNA] which results in increased abundance of the compound] (PMID 22155568)
- FSHB protein promotes the reaction [[[NR5A1 protein binds to STAR promoter] which results in increased expression of STAR mRNA] which results in increased abundance of the compound] (PMID 22155568)
- [Estradiol co-treated with the compound] inhibits the reaction [GH1 protein results in increased susceptibility to Methylnitrosourea] (PMID 15528971)
- [the compound co-treated with Estradiol] affects the expression of GHR mRNA (PMID 21323755)
- the compound inhibits the reaction [estradiol 3-benzoate results in increased expression of GHR mRNA] (PMID 21323755)
- GNRH1 protein results in increased secretion of the compound (PMID 19886250)
- Estradiol inhibits the reaction [the compound results in increased expression of HIF1A mRNA] (PMID 17275223)
- IGF1 protein inhibits the reaction [LHB protein results in increased abundance of the compound] (PMID 17154301)
- IGF1 protein promotes the reaction [Bucladesine results in increased abundance of the compound] (PMID 22872763)
- IGF1 protein promotes the reaction [Colforsin results in increased abundance of the compound] (PMID 22872763)
- IGF1 protein results in increased abundance of the compound (PMID 21239528, 21315524, 22872763)
- [LEP protein co-treated with IGF1 protein] results in increased abundance of the compound (PMID 17154301)
- [LHB protein co-treated with IGF1 protein] results in increased abundance of the compound (PMID 22872763)
- RETN protein inhibits the reaction [IGF1 protein results in increased abundance of the compound] (PMID 21315524)
- the compound inhibits the reaction [estradiol 3-benzoate results in increased expression of IGF1R mRNA] (PMID 21323755)
- the compound results in decreased expression of and affects the localization of IGFBP2 protein (PMID 22085906)
- [Estradiol co-treated with the compound] results in increased expression of INHBA mRNA (PMID 20876846)
- INS protein results in increased abundance of the compound (PMID 21315524)
- [Estradiol co-treated with the compound] results in decreased expression of KLF5 mRNA (PMID 20876846)
- 1,2-bis(2-aminophenoxy)ethane N,N,N',N'-tetraacetic acid acetoxymethyl ester inhibits the reaction [Dinoprost inhibits the reaction [LHB protein results in increased secretion of the compound]] (PMID 17760987)
- 1,2-bis(2-aminophenoxy)ethane N,N,N',N'-tetraacetic acid acetoxymethyl ester inhibits the reaction [LHB protein results in increased secretion of the compound] (PMID 17760987)
- 3,4,3',4'-tetrachlorobiphenyl inhibits the reaction [LHB protein results in increased secretion of the compound] (PMID 16967098)
- 3,4,5,3',4'-pentachlorobiphenyl inhibits the reaction [LHB protein results in increased secretion of the compound] (PMID 16967098)
- Calcium inhibits the reaction [LHB protein results in increased secretion of the compound] (PMID 17760987)
- Dinoprost inhibits the reaction [LHB protein results in increased abundance of the compound] (PMID 15601909)
- Dinoprost inhibits the reaction [LHB protein results in increased secretion of the compound] (PMID 17760987)
- LHB protein results in increased abundance of the compound (PMID 16740971, 17154301, 22155568)
- LHB protein results in increased chemical synthesis of and results in increased secretion of the compound (PMID 18809207)
- [LHB protein results in increased expression of STAR mRNA] which results in increased abundance of the compound (PMID 22155568)
- LHB protein results in increased secretion of the compound (PMID 16303614, 17760987, 29705296)
- PRKCE protein promotes the reaction [Dinoprost inhibits the reaction [LHB protein results in increased secretion of the compound]] (PMID 17760987)
- Protein Kinase Inhibitors inhibits the reaction [Dinoprost inhibits the reaction [LHB protein results in increased abundance of the compound]] (PMID 15601909)
- Valproic Acid inhibits the reaction [LHB protein results in increased abundance of the compound] (PMID 23152920)
- [NR0B1 protein results in decreased expression of STAR mRNA] which results in decreased abundance of the compound (PMID 18409030)
- [4-(heptyloxy)phenol results in increased activity of NR5A1 protein] which results in increased abundance of the compound (PMID 23481593)
- the compound inhibits the reaction [Oxytocin results in increased expression of PTGS2 mRNA] (PMID 19748597)
- [Estradiol co-treated with the compound] results in increased expression of PTHLH mRNA (PMID 20876846)
- RETN protein results in decreased abundance of the compound (PMID 21239528)
- [Estradiol co-treated with the compound] results in increased expression of SERPINA14 mRNA (PMID 19494250)
- TGFB1 protein results in decreased abundance of the compound (PMID 19307427)
- Indomethacin inhibits the reaction [TNF protein results in increased secretion of the compound] (PMID 17192516)
- TNF protein results in decreased abundance of the compound (PMID 19092986)
- TNF protein results in increased secretion of the compound (PMID 17192516)
- [Estradiol co-treated with the compound] results in increased expression of TRIB3 mRNA (PMID 20876846)
- Estradiol inhibits the reaction [the compound results in decreased expression of VEGFA mRNA alternative form] (PMID 17275223)
- Estradiol inhibits the reaction [the compound results in increased expression of VEGFA mRNA alternative form] (PMID 17275223)
- VEGFA protein results in increased abundance of the compound (PMID 18213648)

Effects on cell and tissue processes:
- [Resveratrol results in increased secretion of the compound] which affects positive regulation of ERK1 and ERK2 cascade, in Oocytes (PMID 24314921)

Compound: Progesterone (MeSH D011374)
